Programmed death-1 causes T cell exhaustion
Programmed death-1/programmed death-L1 signaling pathway and its blockade in hepatitis C virus immunotherapy. Mohamed L Salem, et al. World J Hepatol. 2015 Oct 18;7(23):2449-2458. PMC4606200, F1

Programmed death-1 causes T cell exhaustion. Programmed death-1 (PD-1) inhibits the T cell receptor (TCR) signaling pathway through src homology 2-containing protein-tyrosine phosphatase 2 (SHP2). PD-1 is located in the immune synapse at the T cell-antigen presenting cell (APC) interface. When its physiological ligand (PD-L1 or PD-L2) binds, PD-1 suppresses the activation and function of T cells through the recruitment of SHP-2, which dephosphorylates and inactivates ZAP70, a major integrator of TCR-mediated signaling. In chronically activated (“exhausted”) T cells, interferon (IFN)-α causes overexpression of PD-1 through the binding of the transcription factor IRF9 to the signal transducer and activator of transcription (STAT)1 and STAT2 promoters. PD-1 also results in accumulation of p27kip1, which is an inhibitor of cyclin dependent kinases to block cell cycle and proliferation[]. ZAP70: Zeta-chain (TCR) associated protein kinase 70 kDa; IRF9: Interferon regulatory factor 9; JAK1: Janus kinase 1.

Possible Homo sapiens genes, matched automatically to the figure's text: ZAP70, TYK2, JAK1, STAT2, STAT1, IRF9
